WNT5A: pathway-derived functional interactions
Reactome functional interaction network. Organism: Homo sapiens.

- WNT5A acts on [activation, catalysis, same complex, shared input] DVL2.
- WNT5A acts on [activation, catalysis] DVL1, DVL3, MAPK8.
- WNT5A acts on [activation, same complex, shared input] RAC1.
- WNT5A acts on [activation] MAPK10, MAPK9, PARD6A, YES1.
- WNT5A acts on [catalysis] CTNNB1.
- WNT5A inhibits (-) [inhibition, same complex, shared input] FZD1, FZD2.
- WNT5A inhibits (-) [inhibition] WNT1, WNT8A, WNT8B.
- WNT5A is acted on by [activation, same complex, shared input] AP2A1, AP2A2, AP2B1, AP2M1, AP2S1, ARRB2, CLTC.
- WNT5A is acted on by [activation] TMED5.
- WNT5A is acted on by [catalysis] PORCN.
- WNT5A is acted on by [expression control] CTBP2.
- WNT5A is functionally linked, without direction, to [same complex, same reaction, shared input] LRP6.
- WNT5A is functionally linked, without direction, to [same complex, shared input] AAK1, ACTR2, ACTR3, AMPH, ARPC1A, ARPC2, ARPC3, ARPC4, ARPC5, ARRB1, BIN1, CLTA, CLTB, CLTCL1, CTTN, CYBA, DNAJC6, DNM2, FCHO1, FCHO2, FLNA, FNBP1, FNBP1L, FZD10, FZD3, FZD4, FZD5, FZD6, FZD7, FZD8, FZD9, GAK, GAPVD1, HIP1, HIP1R, HSPA8, ITSN1, LRP5, NECAP1, NOX1, NOXA1, NOXO1, OCRL, PACSIN2, PIK3C2A, RAB5A, REPS1, ROR2, RYK, SGIP1, SH3GL2, SNX9, SYNJ1, SYNJ2, TRIP10, VANGL2, WASL, WIF1, WLS.
- WNT5A is functionally linked, without direction, to [same reaction, shared input] WNT3A.
- WNT5A is functionally linked, without direction, to [same reaction] DKK1, KREMEN2, PRKCZ, SFRP1, SFRP2, SOST.
- WNT5A is inhibited by (-) [inhibition, same complex, shared input] EPS15.
- WNT5A is inhibited by (-) [inhibition] CER1, EPN1, EPN2, SFRP4, UBQLN2.